Butamifos
KEGG compound C11022
Also called: Cremart

Properties
Formula: C13H21N2O4PS
Exact mass: 332.0960
Mol weight: 332.36

Classification
Pesticides > Pesticides > Herbicides > Organophosphorus herbicides

Cross-references
CAS: 36335-67-8
PubChem: 13205
ChEBI: 3232
J-GLOBAL: J1.890B
